DMA2 (SGD:S000005060)
Organism: Saccharomyces cerevisiae S288C
Type: Gene Ontology causal activity model

Annotated activities:
- DMA2 acts in cellular bud neck septin ring organization [PMID 22570619]
- DMA2 acts in septin ring assembly [PMID 15146058]
- DMA2 acts in protein localization to bud neck [PMID 22570619]
- DMA2 acts in establishment of mitotic spindle orientation [PMID 15146058]
- DMA2 acts in regulation of formin-nucleated actin cable assembly [PMID 27449057]
- DMA2 acts in ubiquitin-dependent protein catabolic process [PMID 21562220]
- DMA2 acts in mitotic spindle orientation checkpoint signaling [PMID 15146058]
- DMA2 acts in protein autoubiquitination [PMID 18202552]
- DMA2 has ubiquitin-protein transferase activity [PMID 18202552]
- DMA2 has zinc ion binding [PMID 30358795]
Other statements:
- DMA2 (located in cellular bud neck split septin rings) [PMID 23442799]
- DMA2 (located in cellular bud tip) [PMID 23442799]
- DMA2 (located in cytoplasm) [PMID 14562095]